Caption: General chemotaxis model. A schematic of the biochemical processes in the two-component chemotaxis pathway is shown. Hexagons represent response regulator domains. The universal components are in red; almost universal components are in orange; optional components are in yellow.
Paper: Diversity in Chemotaxis Mechanisms among the Bacteria and Archaea. Hendrik Szurmant, et al. Microbiol Mol Biol Rev. 2004 Jun;68(2):301-319. PMC419924, F1
Pathway figure: General chemotaxis model
